Dnm3os (MGI:MGI:3052332)
Organism: Mus musculus
Type: Gene Ontology causal activity model

Annotated activities:
- Dnm3os acts causally upstream of or within bone mineralization [PMID 18985749]
- Dnm3os acts causally upstream of or within skeletal system development [PMID 18985749]
- Dnm3os has no recorded molecular function [GO_REF:0000015]
Other statements:
- Dnm3os has no recorded location [GO_REF:0000015]